Ortholog: zinc finger protein ZIC 4
KEGG ortholog K09225
Symbol: ZIC4

[Diseases]
Dandy-Walker syndrome (H01678)

[Functional classification]
KEGG Orthology (KO) > Brite Hierarchies > Protein families: genetic information processing > Transcription factors
Transcription factors > Eukaryotic type > Zinc finger > Cys2His2 GLI-like

[Genes in model organisms]
Homo sapiens (human): ZIC4
Mus musculus (house mouse): Zic4
Rattus norvegicus (rat): Zic4
Danio rerio (zebrafish): zic6, zic4

[References]
Ishiguro A et al. Molecular properties of Zic4 and Zic5 proteins: functional diversity within Zic family. Biochem Biophys Res Commun 324:302-7 (2004) doi:10.1016/j.bbrc.2004.09.052
Knight RD and Shimeld SM. Identification of conserved C2H2 zinc-finger gene families in the Bilateria. Genome Biol 2:RESEARCH0016 (2001) doi:10.1186/gb-2001-2-5-research0016
